Organism: Homo sapiens
Source: miRTarBase
Content: experimentally tested microRNA to target interactions; genes are those of the organism named

Weak evidence from HITS-CLIP, PMID 19536157 (1):
NPVF

Weak evidence from HITS-CLIP, PMID 23313552 (3):
MPLKIP, TPM1, UBE2B

Weak evidence from HITS-CLIP, PMID 23706177 (4):
- CIITA (class II major histocompatibility complex transactivator)
- MACC1 (MET transcriptional regulator MACC1)
- PCCB (propionyl-CoA carboxylase subunit beta)
- SCRG1 (stimulator of chondrogenesis 1)

Weak evidence from HITS-CLIP, PMID 23824327 (5):
- NOTCH2NLA (notch 2 N-terminal like A)
- RNF135 (ring finger protein 135)
- C6orf132 (chromosome 6 open reading frame 132)
- LPP (LIM domain containing preferred translocation partner in lipoma)
- TAF13 (TATA-box binding protein associated factor 13)

Weak evidence from HITS-CLIP, PMID 24906430 (1):
KIAA0040

Weak evidence from HITS-CLIP, PMID 27418678 (1):
- NKAIN1 (sodium/potassium transporting ATPase interacting 1)

Weak evidence from PAR-CLIP, PMID 20371350 (10):
- SLC71A1 (solute carrier family 71 member 1)
- RPS16 (ribosomal protein S16)
- SLC6A8 (solute carrier family 6 member 8)
- PIGP (phosphatidylinositol glycan anchor biosynthesis class P)
- UBE2V1 (ubiquitin conjugating enzyme E2 V1)
- EXOSC2 (exosome component 2)
- ZBTB18 (zinc finger and BTB domain containing 18)
- PEDS1-UBE2V1 (PEDS1-UBE2V1 readthrough)
- PEDS1 (plasmanylethanolamine desaturase 1)
- PCSK9 (proprotein convertase subtilisin/kexin type 9)

Weak evidence from PAR-CLIP, PMID 21572407 (7):
- ECHDC1 (ethylmalonyl-CoA decarboxylase 1)
- HMGXB4 (HMG-box containing 4)
- MOSMO (modulator of smoothened)
- NDUFA6 (NADH:ubiquinone oxidoreductase subunit A6)
- PIP4K2C (phosphatidylinositol-5-phosphate 4-kinase type 2 gamma)
- SNRPA1 (small nuclear ribonucleoprotein polypeptide A')
- ZFP36L2 (ZFP36 like 2 zinc finger CCCH-type)

Weak evidence from PAR-CLIP, PMID 22012620 (7):
CBR1 CERT1 FUNDC2 LRPAP1 POLR1F SH3TC2 TIPE1

Weak evidence from PAR-CLIP, PMID 22100165 (3):
- RNF20 (ring finger protein 20)
- SDR39U1 (short chain dehydrogenase/reductase family 39U member 1)
- TRA2B (transformer 2 beta homolog)

Weak evidence from PAR-CLIP, PMID 23446348 (11):
RDX, ATXN3, NKRF, DNAJA1, TIPRL, ZNF747, MED28, RAD51, NARS1, BNIP2, PPP6R3

Weak evidence from PAR-CLIP, PMID 23592263 (34):
HMGB1 SRRD VPS28 RBBP8 MRPS23 KIAA2013 ZFYVE21 CCNF SPPL2A SHMT1 ADM RAB2A ASPH LYPLA2 KANSL1 SLFN12L LYRM4 THRA HSPA6 NFAT5 DCPS SIKE1 TMEM209 PEBP1 TOR1B
MYADM FOXN3 ZBTB34 C8orf58 SLC35F6 GUF1 TIFA ADPRHL1 PAQR5

Weak evidence from PAR-CLIP, PMID 24398324 (2):
RBFOX2, SCARB2

Weak evidence from PAR-CLIP, PMID 26701625 (12):
- KIAA0513 (KIAA0513)
- MALL (mal, T cell differentiation protein like)
- MMACHC (metabolism of cobalamin associated C)
- MTX3 (metaxin 3)
- MYO18A (myosin XVIIIA)
- NR6A1 (nuclear receptor subfamily 6 group A member 1)
- NSUN4 (NOP2/Sun RNA methyltransferase 4)
- PLEC (plectin)
- QSOX1 (quiescin sulfhydryl oxidase 1)
- SUPT7L (SPT7 like, STAGA complex subunit gamma)
- TMEM41B (transmembrane protein 41B)
- TNFRSF10A (TNF receptor superfamily member 10a)

Weak evidence from PAR-CLIP, PMID 27292025 (6):
OCIAD2, GLP2R, TNNI1, RETSAT, FAM241A, RNF125

microRNA: hsa-miR-3174
